Pathway figure: Protein phosphorylation in cell signaling, disease, and the intervention therapy
Paper: Role of protein phosphorylation in cell signaling, disease, and the intervention therapy. Kun Pang, et al. MedComm (2020). 2022 Dec;3(4):e175. PMC9632491, F4
Automatic matches of the figure's words to Homo sapiens gene names (unchecked): MCL1, CTNNB1, MYC, CDC25A, PCNA, CDK4, CDK6, E2F4, E2F1, ERH, CFTR
Automatic matches of the figure's words to Mus musculus gene names (unchecked): Mcl1, Ctnnb1, Myc, Cdc25a, Pcna, Cdk4, Cdk6, E2f4, E2f1, Erh, Cftr, pk

Caption: Schematic diagram of protein phosphorylation signaling pathway of the cyclin‐dependent kinases (CDKs) family in CMGC (cyclin‐dependent kinases, mitogen‐activated protein kinases, glycogen synthase kinases, and Cdc2‐like kinases) group.
